Pyrroloquinoline quinone biosynthesis in Pseudomonas aeruginosa (strain UCBPP-PA14)

Class: Cofactor biosynthesis

Member: Coenzyme PQQ synthesis protein A, gene pqqA (PA14_38825), UniProt Q02LD2
  Function: Required for coenzyme pyrroloquinoline quinone (PQQ) biosynthesis. PQQ is probably formed by cross-linking a specific glutamate to a specific tyrosine residue and excising these residues from the peptide.
  Evidence for the pathway: by sequence model
Member: Coenzyme PQQ synthesis protein B, gene pqqB (PA14_38820), UniProt Q02LD3
  Function: May be involved in the transport of PQQ or its precursor to the periplasm.
  Evidence for the pathway: by sequence model
Member: Pyrroloquinoline-quinone synthase, gene pqqC (PA14_38800), UniProt Q02LD4, EC 1.3.3.11
  6-(2-amino-2-carboxyethyl)-7,8-dioxo-1,2,3,4,7,8-hexahydroquinoline-2,4-dicarboxylate + 3 O2 = pyrroloquinoline quinone + 2 H2O2 + 2 H2O + H(+) [RHEA:10692]
  Function: Ring cyclization and eight-electron oxidation of 3a-(2-amino-2-carboxyethyl)-4,5-dioxo-4,5,6,7,8,9-hexahydroquinoline-7,9-dicarboxylic-acid to PQQ.
  Evidence for the pathway: by sequence model
Member: PqqA binding protein, gene pqqD (PA14_38790), UniProt Q02LD5
  Function: Functions as a PqqA binding protein and presents PqqA to PqqE, in the pyrroloquinoline quinone (PQQ) biosynthetic pathway.
  Evidence for the pathway: by sequence model
Member: PqqA peptide cyclase, gene pqqE (PA14_38780), UniProt Q02LD6, EC 1.21.98.4
  [PQQ precursor protein] + S-adenosyl-L-methionine = E-Y cross-linked-[PQQ precursor protein] + 5'-deoxyadenosine + L-methionine + H(+) [RHEA:56836]
  Cofactors: [4Fe-4S] cluster
  Evidence for the pathway: by sequence model
